MNXR137689: Proline dehydrogenase (q8)

Reaction: (S)-1-pyrroline-5-carboxylate + ubiquinol-8 + H(+) = L-proline + ubiquinone-8
Mass and charge balanced.
Compounds:
- (S)-1-pyrroline-5-carboxylate (MNXM1105060; chebi:17388), C5H6NO2, charge -1, SMILES O=C([O-])[C@@H]1CCC=N1
- ubiquinol-8 (MNXM191; chebi:61682), C49H76O4, charge 0, SMILES COC1=C(O)C(C)=C(C/C=C(\C)CC/C=C(\C)CC/C=C(\C)CC/C=C(\C)CC/C=C(\C)CC/C=C(\C)CC/C=C(\C)CCC=C(C)C)C(O)=C1OC
- H(+) (MNXM1; mnx:PROTON), H, charge 1, SMILES [H+]
- L-proline (MNXM114; chebi:60039), C5H9NO2, charge 0, SMILES O=C([O-])[C@@H]1CCC[NH2+]1
- ubiquinone-8 (MNXM1368798; chebi:61683), C49H74O4, charge 0, SMILES COC1=C(OC)C(=O)C(C/C=C(\C)CC/C=C(\C)CC/C=C(\C)CC/C=C(\C)CC/C=C(\C)CC/C=C(\C)CC/C=C(\C)CCC=C(C)C)=C(C)C1=O
EC numbers: 1.5.1.2 (pyrroline-5-carboxylate reductase)

The same reaction in each source database:
- BiGG PROD3 (Proline dehydrogenase (q8)): 1-Pyrroline-5-carboxylate + H+ + Ubiquinol-8 = L-Proline + Ubiquinone-8
- ModelSEED rxn13741 (proline oxidase; PRO1q): L-Proline + Ubiquinone-8 = H+ + 1-Pyrroline-5-carboxylate + Ubiquinol-8
